MNXR164689: reaction in the MetaNetX namespace

Reaction: S-adenosyl-L-homocysteine + H(+) + 3-methylprostreptovaricin = S-adenosyl-L-methionine + prostreptovaricin
Mass and charge balanced.
Compounds:
- S-adenosyl-L-homocysteine (MNXM1102167; chebi:57856), C14H20N6O5S, charge 0, SMILES NC1=NC=NC2=C1N=CN2[C@@H]1O[C@H](CSCC[C@H]([NH3+])C(=O)[O-])[C@@H](O)[C@H]1O
- H(+) (MNXM1; mnx:PROTON), H, charge 1, SMILES [H+]
- 3-methylprostreptovaricin (MNXM819265; metacycM:CPD-21880), C36H49NO10, charge 0, SMILES CC1=C2NC(=O)/C(C)=C/C=C\[C@@H](C)[C@H](O)[C@@H](C)[C@@H](O)[C@@H](C)[C@H](O)[C@H](C)[C@H](O)[C@H](C)/C=C(\C)C(=O)C3=C(O)C(C)C(O)C(=C3C1=O)C2=O
- S-adenosyl-L-methionine (MNXM1363767; chebi:59789), C15H23N6O5S, charge 1, SMILES C[S+](CC[C@H]([NH3+])C(=O)[O-])C[C@H]1O[C@@H](N2C=NC3=C2N=CN=C3N)[C@H](O)[C@@H]1O
- prostreptovaricin (MNXM819264; metacycM:CPD-21879), C35H47NO10, charge 0, SMILES C/C1=C\C=C/[C@@H](C)[C@H](O)[C@@H](C)[C@@H](O)[C@@H](C)[C@H](O)[C@H](C)[C@H](O)[C@H](C)/C=C(\C)C(=O)C2=C(O)C(C)C(O)C3=C2C(=O)C=C(NC1=O)C3=O
EC numbers: 2.1.1

The same reaction in each source database:
- MetaCyc RXN-20259: S-adenosyl-L-methionine + prostreptovaricin => S-adenosyl-L-homocysteine + 3-methylprostreptovaricin + H+
